MNXR198549: 2 hydroxybutyrate cotransport with proton

Reaction: PMF (MNXM01) [side 1] + 2-hydroxybutanoate (MNXM1363880) [side 1] = PMF (MNXM01) [side 2] + 2-hydroxybutanoate (MNXM1363880) [side 2]
Mass and charge balanced. Transport between compartments.

The same reaction in each source database:
- BiGG 2HBt2 (2 hydroxybutyrate cotransport with proton): H+ [cytosol] + 2 Hydroxybutyrate C4H7O3 [cytosol] = H+ [extracellular] + 2 Hydroxybutyrate C4H7O3 [extracellular]
